MNXR131686: glutaconate CoA-transferase

Reaction: (R)-2-hydroxyglutarate + (2E)-glutaconyl-CoA = (R)-2-hydroxyglutaryl-CoA + trans-glutaconate
Mass and charge balanced.
Compounds:
- (R)-2-hydroxyglutarate (MNXM1094088; chebi:15801), C5H6O5, charge -2, SMILES O=C([O-])CC[C@@H](O)C(=O)[O-]
- (2E)-glutaconyl-CoA (MNXM725881; chebi:57353), C26H35N7O19P3S, charge -5, SMILES CC(C)(COP(=O)([O-])OP(=O)([O-])OC[C@H]1O[C@@H](N2C=NC3=C2N=CN=C3N)[C@H](O)[C@@H]1OP(=O)([O-])[O-])[C@@H](O)C(=O)NCCC(=O)NCCSC(=O)/C=C/CC(=O)[O-]
- (R)-2-hydroxyglutaryl-CoA (MNXM3159; chebi:132946), C26H37N7O20P3S, charge -5, SMILES CC(C)(COP(=O)([O-])OP(=O)([O-])OC[C@H]1O[C@@H](N2C=NC3=C2N=CN=C3N)[C@H](O)[C@@H]1OP(=O)([O-])[O-])[C@@H](O)C(=O)NCCC(=O)NCCSC(=O)[C@H](O)CCC(=O)[O-]
- trans-glutaconate (MNXM733969; chebi:36460), C5H4O4, charge -2, SMILES O=C([O-])/C=C/CC(=O)[O-]
EC numbers: 2.8.3.12 (glutaconate CoA-transferase)

The same reaction in each source database:
- SABIO-RK 13022: (R)-2-Hydroxyglutarate + Glutaconyl-1-CoA = (E)-Glutaconate + (R)-2-Hydroxyglutaryl-CoA
